Ferroxamine (cpd04761) in ModelSEED biochemistry

formula C25H46FeN6O8, charge 4, mass 614.0; SMILES CC(=O)N1CCCCCNC(=O)CCC(=O)N2CCCCCNC(=O)CCC(=O)N(CCCCC[NH3+])[O][Fe+3]([O]1)[O]2; InChIKey GCUFYLLHEUDBJN-UHFFFAOYSA-O

Synonyms: Desferal-iron(III); Ferrioxamine

KEGG C07597; MetaCyc CPD0-2124; BiGG feoxam

Formed in:
- H2O [inside] + ATP [inside] + Ferroxamine [outside] => ADP [inside] + Phosphate [inside] + H+ [inside] + Ferroxamine [inside] (rxn05558)
- Fe+3 + ferroxamine minus Fe(3) <=> 3 H+ + Ferroxamine (rxn08510)
- H+ [outside] + Ferroxamine [third compartment] <=> H+ [inside] + Ferroxamine [outside] (rxn08514)
Consumed in:
- 4 H+ + FADH2 + 2 Ferroxamine <=> FAD + 2 Fe+2 + 2 ferroxamine minus Fe(3) (rxn08511)
- 4 H+ + FMNH2 + 2 Ferroxamine <=> FMN + 2 Fe+2 + 2 ferroxamine minus Fe(3) (rxn08512)
- 4 H+ + Reduced riboflavin + 2 Ferroxamine <=> Riboflavin + 2 Fe+2 + 2 ferroxamine minus Fe(3) (rxn08513)